Pathway figure: Molecular pathways related to GSRCC
Paper: Immune, molecular and genetic profiles of gastric signet ring cell carcinoma: Recent progress and future challenges. Qian Wang, et al. Int J Cancer. 2026 Mar 27;159(1). PMC13139998, F4
Automatic matches of the figure's words to Homo sapiens gene names (unchecked): SERPINE2, METTL3, EGFR, ATF2, STAT1, IRF1, MTOR, ARPC1B, EVL, LATS1, FOXP3

Caption: Molecular pathways related to GSRCC. (A) METTL3 enhances the stability of SERPINE2 mRNA via m6A modification and induces the upregulation of SERPINE2 expression.79 SERPINE2 competes with the E3 ubiquitin ligase c‐Cbl for binding to EGFR, thus preventing the ubiquitination‐mediated degradation of EGFR, activating the downstream MAPK/ERK pathway, and promoting tumor growth.80 (B) MAPK pathway (ERK, JNK, p38) increase the transcriptional activity of AP‐1, enabling its efficient binding to the promoter region of the PD‐L1 gene to initiate transcription.23, 81, 82, 83, 84, 85 In addition, the activation of the MAPK pathway resulted in the suppression of MHC‐I production via the inactivation of the STAT1/IRF1 signaling pathway while concurrently facilitating the translation of PD‐L1 by increasing the phosphorylation of eIF2α.86 (C) ERβ can inhibit pseudopodia formation through the mTOR‐Arpc1b/EVL signaling pathway to suppress the progression of GSRCC.87 ERα signaling plays a crucial role in maintaining FOXP3 expression and the functionality of Treg cells through the direct interaction of ERα with the FOXP3 promoter.88 (D) GPERs inhibit LATS1‐mediated YAP phosphorylation and promote the nuclear translocation of YAP and activates the transcription of downstream oncogenes (e.g., CTGF and CYR61), driving the malignant progression of GSRCC.89 ERα, Estradiol‐mediated estrogen receptor α; ERβ, Estrogen receptor β; GPERs, G protein‐coupled estrogen receptors; GSRCC, gastric signet ring cell carcinoma
